Relations of Homo sapiens LINC01518 in Comparative Toxicogenomics Database, through Pathway Commons

LINC01518 is affected by bisphenol A [PMID 31715268]; sodium arsenite [PMID 29301061].